One subsystem of Corynebacterium tuberculostearicum strain DSM 44922 (BioModels MODEL2407310001), a genome-scale metabolic model of Corynebacterium tuberculostearicum: 10 reactions and 6 genes.
The model assigns no subsystems; reactions are grouped by the KEGG pathway of their KEGG reaction, so a group may be only a fragment of its pathway.

1. PNCDC, EC 4.1.1.30
   H+ + N-Pantothenoylcysteine -> CO2 + Pantetheine  (cytosol)
   Genes: WP_005327431.1
   Rhea 15077, 15078; KEGG R02972; MetaNetX MNXR103047

2. Valine transaminase, EC 2.6.1.42, 2.6.1.6
   2-Oxoglutarate + L-Valine <-> 3-Methyl-2-oxobutanoate + L-Glutamate  (cytosol)
   Genes: WP_179386737.1
   Rhea 24813, 24814; KEGG R01214; MetaNetX MNXR96230

3. 3-methyl-2-oxobutanoate hydroxymethyltransferase, EC 2.1.2.11
   3-Methyl-2-oxobutanoate + H2O + 5,10-Methylenetetrahydrofolate -> 2-Dehydropantoate + 5,6,7,8-Tetrahydrofolate  (cytosol)
   Rhea 11824, 11825; KEGG R01226; MetaNetX MNXR101702

4. 2-dehydropantoate 2-reductase, EC 1.1.1.169
   2-Dehydropantoate + H+ + NADPH -> NADP+ + (R)-Pantoate  (cytosol)
   Rhea 16233, 16234; KEGG R02472; MetaNetX MNXR97779

5. Pantothenate synthase, EC 6.3.2.1
   Beta-Alanine + ATP + (R)-Pantoate -> AMP + H+ + (R)-Pantothenate + Diphosphate  (cytosol)
   Genes: WP_179386990.1
   Rhea 10912, 10913; KEGG R02473; MetaNetX MNXR102345

6. Pantothenate kinase, EC 2.7.1.33
   ATP + (R)-Pantothenate -> D-4'-Phosphopantothenate + ADP + H+  (cytosol)
   Genes: WP_005327431.1
   Rhea 16373, 16374; KEGG R03018; MetaNetX MNXR103050

7. 4'-Phosphopantothenate:L-cysteine ligase, EC 6.3.2.5
   D-4'-Phosphopantothenate + ATP + L-Cysteine -> N-((R)-4-Phosphopantothenoyl)-L-cysteine + AMP + H+ + Diphosphate  (cytosol)
   Genes: WP_179386547.1
   Rhea 25156, 25157; KEGG R04230; MetaNetX MNXR103120

8. Phosphopantothenoylcysteine decarboxylase, EC 4.1.1.36
   N-((R)-4-Phosphopantothenoyl)-L-cysteine + H+ -> CO2 + Pantetheine 4'-phosphate  (cytosol)
   Genes: WP_179386547.1
   Rhea 16793, 16794; KEGG R03269; MetaNetX MNXR103098

9. Pantetheine-phosphate adenylyltransferase, EC 2.7.7.3
   ATP + H+ + Pantetheine 4'-phosphate -> Dephospho-CoA + Diphosphate  (cytosol)
   Genes: WP_005323291.1
   Rhea 19801, 19802; KEGG R03035; MetaNetX MNXR95892

10. Dephospho-CoA kinase, EC 2.7.1.24
   ATP + Dephospho-CoA -> ADP + CoA + H+  (cytosol)
   Genes: I6I74_RS10580 [WP_179386447_1]
   Rhea 18245, 18246; KEGG R00130; MetaNetX MNXR97762

Genes: I6I74_RS10580, WP_179386990.1, WP_005327431.1, WP_179386547.1, WP_005323291.1, WP_179386737.1

Subsystem: Pantothenate and CoA biosynthesis